Toxic Actions
Homo sapiens, Comparative Toxicogenomics Database, MeSH D004786

Toxic Actions results in decreased expression of protein:
- KLRK1, NCR3 (PMID 18468695)
